CIB3 (Homo sapiens): relations recorded in Comparative Toxicogenomics Database

CIB3 is affected by S-(1,2-dichlorovinyl)-L-cysteine [PMID 35811015]; benzo[a]pyrene [PMID 27901495]; bisphenol A [PMID 31715268]; cadmium atom [PMID 24376830]; disodium selenite [PMID 18175754]; zinc sulfate [PMID 16330358].